Ubiquinone biosynthesis in Paracoccidioides lutzii (strain ATCC MYA-826 / Pb01) (Paracoccidioides brasiliensis)

Class: Cofactor biosynthesis

Member: Ubiquinone biosynthesis protein COQ4, mitochondrial, gene COQ4, UniProt C1H563, EC 4.1.1.130
  a 4-hydroxy-3-methoxy-5-(all-trans-polyprenyl)benzoate + H(+) = a 2-methoxy-6-(all-trans-polyprenyl)phenol + CO2 [RHEA:81179]
  Cofactors: Zn(2+)
  Location: Mitochondrion inner membrane; Peripheral membrane protein; Matrix side
  Evidence for the pathway: by sequence model
